MNXR154342: Acyl-CoA dehydrogenase (16:2(9Z,12Z))

Reaction: (2E,9Z,12Z)-hexadecatrienoyl-CoA + FADH2 = (9Z,12Z)-hexadecadienyl-CoA + FAD
Not balanced or not checked.
Compounds:
- (2E,9Z,12Z)-hexadecatrienoyl-CoA (MNXM1093109; biggM:hd2912coa)
- FADH2 (MNXM1105762; chebi:58307), C27H33N9O15P2, charge -2, SMILES CC1=CC2=C(C=C1C)N(C[C@H](O)[C@H](O)[C@H](O)COP(=O)([O-])OP(=O)([O-])OC[C@H]1O[C@@H](N3C=NC4=C3N=CN=C4N)[C@H](O)[C@@H]1O)C1=C(N2)C(=O)NC(=O)N1
- (9Z,12Z)-hexadecadienyl-CoA (MNXM1093127; biggM:hd912coa)
- FAD (MNXM1364149; chebi:57692), C27H33N9O15P2, charge 0, SMILES CC1=CC2=C(C=C1C)N(C[C@H](O)[C@H](O)[C@H](O)COP(=O)(O)OP(=O)(O)OC[C@H]1O[C@@H](N3C=NC4=C3N=CN=C4N)[C@H](O)[C@@H]1O)C1=NC(=O)NC(=O)C1=N2

The same reaction in each source database:
- BiGG ACOADH162_9Z12Z_m (Acyl-CoA dehydrogenase (16:2(9Z,12Z))): Flavin adenine dinucleotide reduced + (2E,9Z,12Z)-hexadecatrienoyl-CoA = Flavin adenine dinucleotide oxidized + (9Z,12Z)-hexadecadienyl-CoA
